WP 631
Homo sapiens, Comparative Toxicogenomics Database, MeSH C104426

WP 631 results in increased activity of protein:
- CASP3, CASP8, CASP9 (PMID 24287111)

WP 631 results in increased cleavage of protein:
- PARP1 (PMID 24287111)

Effects on cell and tissue processes:
- WP 631 results in increased apoptotic process, in Ovary, Cell Line, Tumor (PMID 24287111)
- WP 631 results in increased apoptotic process, in Urinary Bladder, Cell Line, Tumor (PMID 24287111)
- WP 631 results in decreased cell cycle, in Jurkat Cells (PMID 12581216)
- WP 631 results in increased cell death, in Jurkat Cells (PMID 12581216)
- WP 631 results in decreased cell population proliferation, in Jurkat Cells (PMID 12581216, 24287111)
- WP 631 results in decreased cell population proliferation, in Lung, Cell Line, Tumor (PMID 24287111)
- WP 631 results in decreased cell population proliferation, in K562 Cells (PMID 24287111)
- WP 631 results in decreased cell population proliferation, in HCT116 Cells (PMID 24287111)
- WP 631 results in decreased cell population proliferation, in Ovary, Cell Line, Tumor (PMID 24287111)
- WP 631 results in increased cellular response to DNA damage stimulus, in Ovary, Cell Line, Tumor (PMID 24287111)
- WP 631 results in increased reactive oxygen species metabolic process, in Ovary, Cell Line, Tumor (PMID 24287111)
- WP 631 affects regulation of cytosolic calcium ion concentration, in Ovary, Cell Line, Tumor (PMID 24287111)
- WP 631 affects regulation of mitochondrial membrane potential, in Ovary, Cell Line, Tumor (PMID 24287111)
